Trans-cinnamate biosynthesis in Citrus limon (Lemon) (Citrus medica var. limon)

Class: Phenylpropanoid metabolism

Sub-pathway: trans-cinnamate from L-phenylalanine
Step 1 of 1: Phenylalanine ammonia-lyase, gene PAL6, UniProt Q42667, EC 4.3.1.24
  L-phenylalanine = (E)-cinnamate + NH4(+) [RHEA:21384]
  Location: Cytoplasm
  Function: This is a key enzyme of plant metabolism catalyzing the first reaction in the biosynthesis from L-phenylalanine of a wide variety of natural products based on the phenylpropane skeleton.
  Evidence for the pathway: curator inference
